Pathway figure: TGFB Signaling: From Tissue Fibrosis to Tumor Microenvironment
Paper: TGF-β Signaling: From Tissue Fibrosis to Tumor Microenvironment. Jeff Yat-Fai Chung, et al. Int J Mol Sci. 2021 Jul;22(14):7575. PMC8303588, F2
Text mining of the figure suggests these Homo sapiens genes: RHOA, MTOR, GRB2
Text mining of the figure suggests these Mus musculus genes: Rhoa, Tgfbr2, Mtor, Grb2, ras

Caption: Non-canonical pathway of TGF-β signaling.
